Target: MMP16
Class: enzyme
Family: M10: Matrix metallopeptidase
Genes: human MMP16; mouse Mmp16; rat Mmp16

Ligands:
SL422 (inhibitor, inhibition; pKi 7.5; human; PMID 11472217)
ilomastat (inhibitor, inhibition; pIC50 8.1; human; PMID 14684295)